FGFR3 mutant receptor activation

Organism: Homo sapiens
Source: Reactome R-HSA-2033514

Part of: Signaling by FGFR3 in disease
Child pathways:
- Signaling by FGFR3 fusions in cancer
- Signaling by activated point mutants of FGFR3
- t(4;14) translocations of FGFR3

The FGFR3 gene has been shown to be subject to activating mutations and gene amplification leading to a variety of proliferative and developmental disorders depending on whether these events occur in the germline or arise somatically. As is the case for the other receptors, many of the activating mutations that are seen in FGFR3-related cancers mimic the germline FGFR3 mutations that give rise to autosomal skeletal disorders and include both ligand-dependent and independent mechanisms (reviewed in Webster and Donoghue, 1997; Burke et al, 1998; Wesche et al, 2011). In addition to activating mutations, the FGFR3 gene is subject to a translocation event in 15% of multiple myelomas (Avet-Loiseau et al, 1998; Chesi et al, 1997). This chromosomal rearrangement puts the FGFR3 gene under the control of the highly active IGH promoter and promotes overexpression and constitutive activation of FGFR3 (Otsuki et al, 1999). In a small proportion of multiple myelomas, the translocation event is accompanied by activating mutations in the FGFR3 coding sequence (Chesi et al, 1997; Onwuazor et al, 2003; Ronchetti et al, 2001).
Finally, FGFR3 is subject to fusion events in a number of cancers, including lung, bladder and glioblastoma (Singh et al, 2012; Parker et al, 2013; Williams et al, 2013; Wu et al, 2013; Capelletti et al, 2014; Yuan et al, 2014; Wang et al, 2014; Carneiro et al, 2015; reviewed in Parker et al, 2014). These fusions are constitutively active based on dimerization domains provided by the fusion partners and support transformation and proliferation through downstream signaling pathways such as ERK and AKT (Singh et al, 2012; Williams et al, 2013; Parker et al, 2013; reviewed in Parker et al, 2014).
Evidence (PubMed): 25535896, 25294908, 9865713, 9207791, 23558953, 26425723, 21711248, 10568829, 9538690, 23298836, 12835230, 22837387, 11429702, 24850843, 23175443, 24588013, 9154000

Genes (sub-pathways included) (12): FGF1, FGF16, FGF17, FGF18, FGF2, FGF20, FGF23, FGF4, FGF5, FGF8, FGF9, FGFR3